The Meckel Syndrome Protein (Meckelin) Family (TC 9.B.77)
=========================================================

Transporter Classification Database family. Class 9: Incompletely Characterized Transport Systems; subclass 9.B: Putative transport proteins. 6 transport systems.

9.B.77.1.1  The Meckel (Meckel-Gruber) syndrome type 3 protein (Meckelin, TMEM67, MKS3) (995 aas; 7 TMSs in a 1+5+1 arrangement). Human ciliopathies are in a class of multi-organ genetic disorders caused by defects in proteins expressed at the primary cilium, an organelle present on the cell surface of many cell types (Dawe et al. 2007). Dozens of causative genes for ciliopathies have been identified, and many of them are known to cause allelic disease. The TMEM67 gene in mutant form is known to be associated with a broad range of clinical presentations, namely Joubert syndrome 6 (JBTS6), nephronophthisis 11 (NPHP11), Bardet-Biedel syndrome (BBS), COACH syndrome, and lethal Meckel syndrome type 3 (MKS3) (Tkemaladze et al. 2017). It is required for ciliary structure and function as part of the tectonic-like complex (TC# 8.A.170.1.1) which is required for tissue-specific ciliogenesis; it may regulate ciliary membrane composition.
  Example: Meckelin of Homo sapiens (Q5HYA8) [Animals]
  Protein: TMEM67 (Q5HYA8) - Meckelin - Homo sapiens (Human) - 8 TMS - Cell membrane / Multi-pass membrane protein
  OMIM: 607361, 609884, 610688
  PMIDs: 17974005, 14702039, 15489334, 17185389, 19515853, 19815549, 19596800, 16415887, 17160906, 18327255, 19466712
  Pfam: PF09773

9.B.77.1.2  Mechelin of 738 aas and at least 5 TMSs in a 1 + 2 + 2 TMS arrangement.
  Example: Mechelin of Tetrabaena socialis
  Protein: PNH11040.1 - Meckelin - Tetrabaena socialis - 5 TMS

9.B.77.1.3  Meckelin of 669 aas and 5 TMSs in a 3 + 2 TMS arrangement.
  Example: Meckelin of Eumeta japonica
  Protein: GBP68600.1 - Meckelin - Eumeta japonica - 5 TMS

9.B.77.1.4  Uncharacterized protein of 285 aas and 1 N-terminal TMS. (may be a fragment lacking the C-terminal membrane-embedded part of its homologues.
  Example: UP of Haemonchus placei
  Protein: VDO29921.1 - unnamed protein product - Haemonchus placei

9.B.77.1.5  Uncharacterized protein of 427 aas, possibly with 4 TMSs in a 3 + 1 TMS arrangement.
  Example: UP of Rhizoclosmatium globosum
  Protein: ORY52361.1 - hypothetical protein BCR33DRAFT_316143 - Rhizoclosmatium globosum

9.B.77.1.6  Uncharacterized protein of 473 aas and 1 N-terminal TMS plus other potential putative TMSs.
  Example: UP of Trypanosoma cruzi
  Protein: PWU93445.1 - hypothetical protein C4B63_31g51 - Trypanosoma cruzi - 1 TMS